Regulated entity: CASP8AP2
Type: protein
Organism: Homo sapiens
Identifier: Q9UKL3
Protein name: CASP8-associated protein 2

Curated causal relations that act on it:
1. CASP8 (Caspase-8) up-regulates CASP8AP2 by binding.
  Evidence (PMID 17245429; Homo sapiens): The caspase-8-binding protein flice-associated huge protein (flash) would form a molecular complex with caspase-8, thereby presumably activating the mitochondrial apoptosis pathway by regulating caspase-8 activity.